RHEA:18433: cyclohexylamine oxidase

Enzyme classification: EC 1.4.3.12, cyclohexylamine oxidase
Equation: cyclohexylamine + O2 + H2O = cyclohexanone + H2O2 + NH4(+)
Left side:
- cyclohexylamine [cyclohexylammonium]: CHEBI:42939; formula C6H14N, charge 1; SMILES [NH3+]C1CCCCC1
- O2 [dioxygen]: CHEBI:15379; formula O2, charge 0; SMILES O=O
- H2O [water]: CHEBI:15377; formula H2O, charge 0; SMILES O
Right side:
- cyclohexanone: CHEBI:17854; formula C6H10O, charge 0; SMILES O=C1CCCCC1
- H2O2 [hydrogen peroxide]: CHEBI:16240; formula H2O2, charge 0; SMILES OO
- NH4(+) [ammonium]: CHEBI:28938; formula H4N, charge 1; SMILES [NH4+]
Reaction SMILES (left to right): [NH3+]C1CCCCC1.O=O.[H]O[H]>>O=C1CCCCC1.[H]OO[H].[H][N+]([H])([H])[H]
Status: approved, chemically balanced.
Gene Ontology function: GO:0018527 cyclohexylamine oxidase activity
Cross-references: MetaCyc CYCLOHEXYLAMINE-OXIDASE-RXN; KEGG R02233

Literature: PMID:35760252, PMID:18451
